Gde1 (MGI:MGI:1891827)
Organism: Mus musculus
Type: Gene Ontology causal activity model

Annotated activities:
- Gde1 has glycerophosphodiester phosphodiesterase activity [sequence similarity: PMID 10760272]
- Gde1 has glycerophosphoinositol glycerophosphodiesterase activity [direct assay: PMID 25596343]
- Gde1 acts causally upstream of or within N-acylethanolamine metabolic process [direct assay: PMID 25596343]
- Gde1 acts causally upstream of or within phospholipid metabolic process [direct assay: PMID 25596343]
- Gde1 acts causally upstream of or within G protein-coupled receptor signaling pathway [sequence orthology: PMID 10760272]
- Gde1 has phosphatidylcholine lysophospholipase A1 activity [direct assay: PMID 25596343]
- Gde1 has phosphoric diester hydrolase activity [direct assay: PMID 25596343]
Other statements:
- Gde1 (located in membrane) [direct assay: PMID 25596343]
- Gde1 (located in plasma membrane) [sequence similarity: PMID 10760272]